A human gene variant entry

Variations:
mutations; OmimVar: 610355

Networks:
Double-strand break repair (nt06506)
Interstrand crosslink repair (nt06508)

Diseases:
Pancreatic cancer (H00019)
Breast cancer (H00031)
Fanconi anemia (H00238)

This variant is PALB2 mutation.
KEGG variant 79728v1, Homo sapiens
Type: Loss of function
Gene: PALB2  partner and localizer of BRCA2 isoform 1

References:
Rahman N et al. PALB2, which encodes a BRCA2-interacting protein, is a breast cancer susceptibility gene. Nat Genet 39:165-7 (2007) doi:10.1038/ng1959
Park JY et al. Breast cancer-associated missense mutants of the PALB2 WD40 domain, which directly binds RAD51C, RAD51 and BRCA2, disrupt DNA repair. Oncogene 33:4803-12 (2014) doi:10.1038/onc.2013.421
